Increased, Hepatic thyroid hormone uptake/transport leads to Increased, Clearance of thyroxine from serum
Key event relationship 2479, AOP-Wiki
Upstream event: Increased, Hepatic thyroid hormone uptake/transport
Downstream event: Increased, Clearance of thyroxine from serum

Taxa (evidence): African clawed frog

Part of:
- Hepatic nuclear receptor activation leading to altered amphibian metamorphosis (AOP 194)
- Competitive binding to thyroid hormone carrier protein transthyretin (TTR) leading to altered amphibian metamorphosis (AOP 366)
- Competitive binding to thyroid hormone carrier protein thyroid binding globulin (TBG) leading to altered amphibian metamorphosis (AOP 367)